A KEGG ortholog group

Pathways:
* Quorum sensing (map02024)

Functional classification:
* KEGG Orthology (KO) > Brite Hierarchies > Protein families: signaling and cellular processes > Secretion system
* Secretion system > Type IV secretion system > Trb secretion system protein

The ortholog described above: type IV secretion system protein TrbC
KEGG ortholog K20528
Symbol: trbC

Cross-references:
* COG: COG3838
* TC: 3.A.7.4

References:
* Alt-Morbe J et al. The conjugal transfer system of Agrobacterium tumefaciens octopine-type Ti plasmids is closely related to the transfer system of an IncP plasmid and distantly related to Ti plasmid vir genes. J Bacteriol 178:4248-57 (1996) PMID:8763954
* Torres Tejerizo G et al. Rhizobial plasmid pLPU83a is able to switch between different transfer machineries depending on its genomic background. FEMS Microbiol Ecol 88:565-78 (2014) doi:10.1111/1574-6941.12325
